Equation: a ubiquinone + reduced [electron-transfer flavoprotein] = a ubiquinol + oxidized [electron-transfer flavoprotein] + H(+)
Left side:
- a ubiquinone: POLYMER:9565; formula C9H10O4(C5H8)n, charge (0)(0)n; polymer of CHEBI:16389
- reduced [electron-transfer flavoprotein]: GENERIC:10686; reactive part FADH2 (CHEBI:58307)
Right side:
- a ubiquinol: POLYMER:9566; formula C9H12O4(C5H8)n, charge (0)(0)n; polymer of CHEBI:17976
- oxidized [electron-transfer flavoprotein]: GENERIC:10685; reactive part FAD (CHEBI:57692)
- H(+) [hydron]: CHEBI:15378; formula H, charge 1; SMILES [H+]
Status: approved, chemically balanced.

Enzymes curated in Swiss-Prot (16 proteins, 16 organisms):
- Homo sapiens (Human): ETFDH (Q16134; physiological direction left-to-right; experimental; PMID:12049629)
- Acinetobacter baylyi (strain ATCC 33305 / BD413 / ADP1): etfD (P94132; physiological direction left-to-right; by similarity)
- Arabidopsis thaliana (Mouse-ear cress): ETFQO (O22854; physiological direction left-to-right; by similarity)
- Bos taurus (Bovine): ETFDH (Q2KIG0; physiological direction left-to-right; by similarity)
- Caenorhabditis elegans: let-721 (Q11190; physiological direction left-to-right; by similarity)
- Dictyostelium discoideum (Social amoeba): etfdh (Q54XM6; physiological direction left-to-right; by similarity)
- Drosophila melanogaster (Fruit fly): Etf-QO (Q7JWF1; physiological direction left-to-right; by similarity)
- Mus musculus (Mouse): Etfdh (Q921G7; physiological direction left-to-right; by similarity)
- Oryza sativa subsp. japonica (Rice): Os10g0516300 (Q337B8; physiological direction left-to-right; by similarity)
- Paracoccus denitrificans: (P55932; physiological direction left-to-right; by similarity)
- Pongo abelii (Sumatran orangutan) (Pongo pygmaeus abelii): ETFDH (Q5RDD3; physiological direction left-to-right; by similarity)
- Pseudomonas aeruginosa (strain ATCC 15692 / DSM 22644 / CIP 104116 / JCM 14847 / LMG 12228 / 1C / PRS 101 / PAO1): PA2953 (Q9HZP5; physiological direction left-to-right; by similarity)
- Rattus norvegicus (Rat): Etfdh (Q6UPE1; physiological direction left-to-right; by similarity)
- Saccharomyces cerevisiae (strain ATCC 204508 / S288c) (Baker's yeast): CIR2 (Q08822; physiological direction left-to-right; by similarity)
- Schizosaccharomyces pombe (strain 972 / ATCC 24843) (Fission yeast): cir2 (P87111; physiological direction left-to-right; by similarity)
- Sus scrofa (Pig): ETFDH (P55931; physiological direction left-to-right; by similarity)

Literature: PMID:925004, PMID:4052375

Enzyme classification: EC 1.5.5.1, electron-transferring-flavoprotein dehydrogenase
Gene Ontology function: GO:0004174 electron-transferring-flavoprotein dehydrogenase activity
Cross-references: MetaCyc RXN66-550; KEGG R04433
Rhea entry RHEA:24052.
